Text mining of the figure suggests these Homo sapiens genes: CLOCK, PER2, CRY1

Caption: Interactions between the hypoxia inducible factor (HIF) and circadian pathways. (A) Under normal oxygen conditions, HIF-1α is degraded through an oxygen-dependent degradation pathway. In hypoxic conditions, like that in a tumor, HIF-1α is no longer degraded and translocates into the nucleus where it binds to HIF-1β and p300 to form the HIF complex. The complex binds to the hypoxia response elements (HRE) in the promoter region of >1000 genes to generate the hypoxic response. (B) Simplified version of the molecular clock. For further details see . (C) Several interactions between the HIF and circadian pathways have been proposed. Given that tumors are commonly hypoxic with disrupted circadian rhythms, it is possible that HIF activation may be interfering with clock gene expression, generating the disrupted rhythms. Arrows indicate activation or increased expression, while T-arrows indicate blocking activity. Parts of the figure modified from [].
Paper: The Cancer Clock Is (Not) Ticking: Links between Circadian Rhythms and Cancer. Monica N. Morgan, et al. Clocks Sleep. 2019 Dec;1(4):435-458. PMC7445810, F4
Pathway figure: Interactions between the hypoxia inducible factor (HIF) and circadian pathways
